Pathway figure: Trained Immunity: An Overview and the Impact on COVID-19
Paper: Trained Immunity: An Overview and the Impact on COVID-19. Justin M. Brueggeman, et al. Front Immunol. 2022;13:837524. PMC8891531, F1
Candidate Homo sapiens genes, from OCR of the figure and alias matching: TNF, IL1B, IL32, TLR2, TLR4, MTOR, NOD2, ATF7

Caption: Intracellular Pathways Responsible for Trained Immunity. All three training agents train innate immunity to induce epigenetic modifications through multiple pathways. BCG binds to TLR 2 or TLR 4 and signals via the Akt/mTOR and NOD2 pathways, leading to downstream epigenetic modifications at H3K4me3. Activation of the Akt/mTOR pathway leads to upregulation of OXPHOS and glycolysis. The epigenetic change of H3K4me3 induced an increased production of IL-1β, TNF, IL-6, and IL-32 cytokines. β-glucan binds to the dectin-1 receptor to mediate downstream signaling through the Akt/mTOR/HIF-1α pathway. This signaling leads to decreased OXPHOS, increased glycolysis, and increased production of fumarate, succinate, and mevalonate in the TCA cycle. Fumarate further inhibits the KDM5 histone demethylase which acts at H3K4me3. β-glucan induced trained immunity was also shown to induce dynamic epigenetic changes at H3K27ac. The epigenetic changes further lead to increased IL-1β and IL-32 secretion. LPS can induce trained immunity by binding to TLR4 and signaling through the MAPK/p38 pathway, resulting in reduced OXPHOS, increased glycolysis, increased levels of succinate, and activation of transcription factors C/EBPβ and NF-κB. Additionally, LPS induces the phosphorylation and release of the inhibitory transcription factor ATF7, which inhibits the repressive histone mark H3K9me2. Collectively, these epigenetic changes upregulate the production of TNF and IL-6.
